zhi-mu saponin
Mus musculus, Comparative Toxicogenomics Database, MeSH C060637

Zhi-mu saponin results in increased activity of protein:
- Chat (PMID 11668742)
